A mathematical model

293. CalciumBuffering_spine: (nothing) => Ca_shell_spine [spine]
   rate = (spinebufferon * (Ca_inf - Ca_shell_spine) / taur)
   with spinebufferon = 1 1
   in spine
294. KC3Gate_z_IO2smM: (nothing) => zKC3_IO2smM [IO2smM]
   modifier: Ca_shell_IO2sm [IO2sm]
   rate = (scaleGate * stim * (zKC3_infin - zKC3_IO2smM) / tau_zKC3)
   with zKC3_infin = (1.0 / (1.0 + alpha_zKC3)) molecules.um-2, alpha_zKC3 = (400.0 / Ca_shell_IO2sm) 1.0E-12 m2.item-1
   in IO2smM
295. KhhGate_m_IO3smM: (nothing) => mKhh_IO3smM [IO3smM]
   rate = (1000.0 * stim * (mKhh_infin - mKhh_IO3smM) / tau_mKhh)
   with tau_mKhh = (1.0 / (q10 * (alpha_mKhh + beta_mKhh))) molecules.um-2.s-1, mKhh_infin = (alpha_mKhh / (alpha_mKhh + beta_mKhh)) molecules.um-2, beta_mKhh = (0.125 * exp( - (0.0125 * (65.0 + Voltage_IO3smM)))), alpha_mKhh = (0.01 * ((10.0 * (abs( - (0.1 * (55.0 + Voltage_IO3smM))) < 1.0E-6) * (1.0 + (0.05 * (55.0 + Voltage_IO3smM)))) - ((abs( - (0.1 * (55.0 + Voltage_IO3smM))) > 1.0E-6) * (55.0 + Voltage_IO3smM) / ( - 1.0 + exp( - (0.1 * (55.0 + Voltage_IO3smM)))))))
   in IO3smM
296. KDGate_h_IO5spM: (nothing) => hKD_IO5spM [IO5spM]
   rate = (1000.0 * stim * (hKD_infin - hKD_IO5spM) / tau_hKD)
   with hKD_infin = (alpha_hKD / (alpha_hKD + beta_hKD)) molecules.um-2, tau_hKD = (1.0 / (1.6 * q10 * (alpha_hKD + beta_hKD))) molecules.um-2.s-1, beta_hKD = (E / (F + exp(((G + Voltage_IO5spM) / H)))), H = -8 1, G = 83 1, F = 1 1, E = 0.0055, alpha_hKD = (A / (B + exp(((C + Voltage_IO5spM) / D)))), D = 8 1, C = 89 1, B = 1 1, A = 0.0015
   in IO5spM
297. KC3Gate_z_maindend: (nothing) => zKC3_MM [MM]
   modifier: Ca_shell_main_dendrite [main dendrite]
   rate = (1000.0 * stim * (zKC3_infin - zKC3_MM) / tau_zKC3)
   with zKC3_infin = (1.0 / (1.0 + alpha_zKC3)) molecules.um-2, alpha_zKC3 = (400.0 / Ca_shell_main_dendrite) 1.0E-12 m2.item-1
   in MM
298. K23Gate_z_IO1smM: (nothing) => zK23_IO1smM [IO1smM]
   modifier: Ca_shell_IO1sm [IO1sm]
   rate = (scaleGate * stim * (zK23_infin - zK23_IO1smM) / tau_zK23)
   with zK23_infin = (1.0 / (1.0 + alpha_zK23)) molecules.um-2, alpha_zK23 = (20.0 / Ca_shell_IO1sm) 9.0E-13 m2.item-1
   in IO1smM
299. KhhGate_m_IO4smM: (nothing) => mKhh_IO4smM [IO4smM]
   rate = (1000.0 * stim * (mKhh_infin - mKhh_IO4smM) / tau_mKhh)
   with tau_mKhh = (1.0 / (q10 * (alpha_mKhh + beta_mKhh))) molecules.um-2.s-1, mKhh_infin = (alpha_mKhh / (alpha_mKhh + beta_mKhh)) molecules.um-2, beta_mKhh = (0.125 * exp( - (0.0125 * (65.0 + Voltage_IO4smM)))), alpha_mKhh = (0.01 * ((10.0 * (abs( - (0.1 * (55.0 + Voltage_IO4smM))) < 1.0E-6) * (1.0 + (0.05 * (55.0 + Voltage_IO4smM)))) - ((abs( - (0.1 * (55.0 + Voltage_IO4smM))) > 1.0E-6) * (55.0 + Voltage_IO4smM) / ( - 1.0 + exp( - (0.1 * (55.0 + Voltage_IO4smM)))))))
   in IO4smM
300. KAGate_m_adjden: (nothing) => mKA_AM [AM]
   rate = (1000.0 * stim * (mKA_infin - mKA_AM) / tau_mKA)
   with mKA_infin = (alpha_mKA / (alpha_mKA + beta_mKA)) molecules.um-2, tau_mKA = (1.0 / (q10 * (alpha_mKA + beta_mKA))), beta_mKA = (E / (F + exp(((G + v_AM) / H)))), H = 4 1, G = 30 1, F = 1 1, E = 0.49, alpha_mKA = (A / (B + exp(((C + v_AM) / D)))), D = -12 1, C = 27 1, B = 1 1, A = 1.4
   in AM
301. KDGate_h_IO1spM: (nothing) => hKD_IO1spM [IO1spM]
   rate = (scaleGate * stim * (hKD_infin - hKD_IO1spM) / tau_hKD)
   with hKD_infin = (alpha_hKD / (alpha_hKD + beta_hKD)) molecules.um-2, tau_hKD = (1.0 / (1.6 * q10 * (alpha_hKD + beta_hKD))) molecules.um-2.s-1, beta_hKD = (E / (F + exp(((G + Voltage_IO1spM) / H)))), H = -8 1, G = 83 1, F = 1 1, E = 0.0055, alpha_hKD = (A / (B + exp(((C + Voltage_IO1spM) / D)))), D = 8 1, C = 89 1, B = 1 1, A = 0.0015
   in IO1spM
302. CaTGate_m_IO1smM: (nothing) => mCaT_IO1smM [IO1smM]
   rate = (scaleGate * stim * (mCaT_infin - mCaT_IO1smM) / tau_mCaT)
   with mCaT_infin = (alpha_mCaT / (alpha_mCaT + beta_mCaT)) molecules.um-2, tau_mCaT = (1.0 / (q10 * (alpha_mCaT + beta_mCaT))) molecules.um-2.s-1, alpha_mCaT = (A / (B + exp(((C + Voltage_IO1smM) / D)))), D = -8 1, C = 21 1, B = 1 1, A = 2.6, beta_mCaT = (E / (F + exp(((G + Voltage_IO1smM) / H)))), H = 4 1, G = 40 1, F = 1 1, E = 0.18
   in IO1smM
303. K23Gate_m_IO1spM: (nothing) => mK23_IO1spM [IO1spM]
   rate = (scaleGate * stim * (mK23_infin - mK23_IO1spM) / tau_mK23)
   with mK23_infin = (25.0 / (25.0 + beta_mK23)), tau_mK23 = (1.0 / (25.0 + beta_mK23)), beta_mK23 = (E / (F + exp(((G + Voltage_IO1spM) / H)))), H = 10 1, G = 5 1, F = 0 1, E = 0.075 1.0E-12 m2.s.item-1
   in IO1spM
304. KDGate_h_smoothdistdenshort: (nothing) => hKD_smDshortM [smDshortM]
   rate = (1000.0 * stim * (hKD_infin - hKD_smDshortM) / tau_hKD)
   with hKD_infin = (alpha_hKD / (alpha_hKD + beta_hKD)) molecules.um-2, tau_hKD = (1.0 / (1.6 * q10 * (alpha_hKD + beta_hKD))) molecules.um-2.s-1, beta_hKD = (E / (F + exp(((G + Voltage_smDshortM) / H)))), H = -8 1, G = 83 1, F = 1 1, E = 0.0055, alpha_hKD = (A / (B + exp(((C + Voltage_smDshortM) / D)))), D = 8 1, C = 89 1, B = 1 1, A = 0.0015
   in smDshortM
305. K23Gate_m_IO1smM: (nothing) => mK23_IO1smM [IO1smM]
   rate = (scaleGate * stim * (mK23_infin - mK23_IO1smM) / tau_mK23)
   with mK23_infin = (25.0 / (25.0 + beta_mK23)), tau_mK23 = (1.0 / (25.0 + beta_mK23)), beta_mK23 = (E / (F + exp(((G + Voltage_IO1smM) / H)))), H = 10 1, G = 5 1, F = 0 1, E = 0.075 1.0E-12 m2.s.item-1
   in IO1smM
306. KMGate_m_IO2spM: (nothing) => mKM_IO2spM [IO2spM]
   rate = (scaleGate * stim * (mKM_infin - mKM_IO2spM) / tau_mKM)
   with mKM_infin = (1.0 / (1.0 + exp( - (0.1 * (35.0 + Voltage_IO2spM))))) molecules.um-2, tau_mKM = (200.0 / (3.3 * q10 * (exp((0.025 * (35.0 + Voltage_IO2spM))) + exp( - (0.05 * (35.0 + Voltage_IO2spM)))))) molecules.um-2.s-1
   in IO2spM
307. KAGate_h_IO4smM: (nothing) => hKA_IO4smM [IO4smM]
   rate = (1000.0 * stim * (hKA_infin - hKA_IO4smM) / tau_hKA)
   with tau_hKA = (1.0 / (q10 * (alpha_hKA + beta_hKA))) molecules.um-2.s-1, hKA_infin = (alpha_hKA / (alpha_hKA + beta_hKA)) molecules.um-2, beta_hKA = (E / (F + exp(((G + Voltage_IO4smM) / H)))), H = -10 1, G = 13 1, F = 1 1, E = 1.3, alpha_hKA = (A / (B + exp(((C + Voltage_IO4smM) / D)))), D = 8 1, C = 50 1, B = 1 1, A = 0.0175
   in IO4smM
308. CaT_IO5spM: Ca_Extracellular [Extracellular] <=> Ca_IO5sp [IO5sp]
   modifiers: mCaT_IO5spM [IO5spM], hCaT_IO5spM [IO5spM]
   rate = 0.0
   with carrierValence = 2 1, gCaT = (gCaTmaxIO5sp * mCaT_IO5spM * hCaT_IO5spM) 1
   in IO5spM
309. K23_IO1smM: K_Extracellular [Extracellular] <=> K_IO1sm [IO1sm]
   modifiers: mK23_IO1smM [IO1smM], zK23_IO1smM [IO1smM]
   rate = 0.0
   with carrierValence = 1 1, gK23 = (gK23maxIO1sm * mK23_IO1smM * (zK23_IO1smM ^ 2.0)) nS.um-2, gK23maxIO1sm = 0.00410464 1.0E-33 A2.m2.s3.item-3.kg-1
   in IO1smM
310. KM_smoothdistdenlong: K_Extracellular [Extracellular] <=> K_smooth_distal_dendrite_long [smooth distal dendrite long]
   modifier: mKM_smDlongM [smDlongM]
   rate = 0.0
   with carrierValence = 1 1, gKM = (gKMmax * mKM_smDlongM) nS.um-2
   in smDlongM
311. KC3_IO5spM: K_Extracellular [Extracellular] <=> K_IO5sp [IO5sp]
   modifiers: mKC3_IO5spM [IO5spM], zKC3_IO5spM [IO5spM]
   rate = 0.0
   with carrierValence = 1 1, gKC3 = (gKC3maxIO5sp * mKC3_IO5spM * (zKC3_IO5spM ^ 2.0)) nS.um-2, gKC3maxIO5sp = 0.735549 1.0E-33 A2.m2.s3.item-3.kg-1
   in IO5spM
312. KD_maindend: K_Extracellular [Extracellular] <=> K_main_dendrite [main dendrite]
   modifiers: mKD_MM [MM], hKD_MM [MM]
   rate = 0.0
   with carrierValence = 1 1, gKD = (gKDmax * mKD_MM * hKD_MM) nS.um-2
   in MM
313. CaT_smoothdistdenlong: Ca_Extracellular [Extracellular] <=> Ca_smooth_distal_dendrite_long [smooth distal dendrite long]
   modifiers: mCaT_smDlongM [smDlongM], hCaT_smDlongM [smDlongM]
   rate = 0.0
   with carrierValence = 2 1, gCaT = (gCaTmax * mCaT_smDlongM * hCaT_smDlongM) 1
   in smDlongM
314. IP3R_fluxD: Ca_adjacent_dendrite [adjacent dendrite] <=> Ca_ER_adjacent_dendrite [ER_adjacent dendrite]
   modifiers: ERDensity_D_ER_AM [ER_AM], h_D_ER_AM [ER_AM], IP3_adjacent_dendrite [adjacent dendrite]
   rate = - (biochemOn * ERDensity_D_ER_AM * Jmax2 * (1.0 - (Ca_adjacent_dendrite / Ca_ER_adjacent_dendrite)) * pow((h_D_ER_AM * IP3_adjacent_dendrite * Ca_adjacent_dendrite / (IP3_adjacent_dendrite + dI) / (Ca_adjacent_dendrite + Kact)),3.0))
   with Jmax2 = 21000 1.0E-57 m6.mol.item-4.s-1
   in ER_AM
315. I_from_BranchIO1sm_to_IO1sm: ion_Extracellular [Extracellular] <=> ion_IO1sm [IO1sm]
   rate = 0.0
   with carrierValence = 0 1
   in IO1smM
316. CaE_smoothdistdenshort: Ca_Extracellular [Extracellular] <=> Ca_smooth_distal_dendrite_short [smooth distal dendrite short]
   modifiers: mCaE_smDshortM [smDshortM], hCaE_smDshortM [smDshortM]
   rate = 0.0
   with carrierValence = 2 1, gCaE = (gCaEmax * mCaE_smDshortM * hCaE_smDshortM) nS.um-2
   in smDshortM
317. Khh_IO1spM: K_Extracellular [Extracellular] <=> K_IO1sp [IO1sp]
   modifier: mKhh_IO1spM [IO1spM]
   rate = 0.0
   with carrierValence = 1 1, gKhh = (gKhhmaxIO1sp * (mKhh_IO1spM ^ 4.0)) nS.um-2, gKhhmaxIO1sp = 0.0316969 1.0E-45 A2.m4.s3.item-4.kg-1
   in IO1spM
318. CaT_IO1smM: Ca_Extracellular [Extracellular] <=> Ca_IO1sm [IO1sm]
   modifiers: mCaT_IO1smM [IO1smM], hCaT_IO1smM [IO1smM]
   rate = 0.0
   with carrierValence = 2 1, gCaT = (gCaTmaxIO1sm * mCaT_IO1smM * hCaT_IO1smM) 1
   in IO1smM
319. Leak_IO1spM: ion_Extracellular [Extracellular] <=> ion_IO1sp [IO1sp]
   rate = 0.0
   with carrierValence = 0 1, gLIO1sp = 0.0110939 nS.um-2
   in IO1spM
320. K23_spine: K_Extracellular [Extracellular] <=> K_spine [spine]
   modifiers: mK23_SM [SM], zK23_SM [SM]
   rate = 0.0
   with carrierValence = 1 1, gK23 = (gK23max * mK23_SM * (zK23_SM ^ 2.0)) nS.um-2
   in SM
321. CaT_smoothdistdenshort: Ca_Extracellular [Extracellular] <=> Ca_smooth_distal_dendrite_short [smooth distal dendrite short]
   modifiers: mCaT_smDshortM [smDshortM], hCaT_smDshortM [smDshortM]
   rate = 0.0
   with carrierValence = 2 1, gCaT = (gCaTmax * mCaT_smDshortM * hCaT_smDshortM) 1
   in smDshortM
322. CaP2_IO4spM: Ca_Extracellular [Extracellular] <=> Ca_IO4sp [IO4sp]
   modifier: mCaP2_IO4spM [IO4spM]
   rate = 0.0
   with carrierValence = 2 1, gCaP2 = (gCaP2maxIO4sp * mCaP2_IO4spM) nS.um-2
   in IO4spM
323. IP3R_flux: Ca_spine [spine] <=> Ca_ER_spine [ER_spine]
   modifiers: ERDensity [ER_SM], h_ER_SM [ER_SM], IP3_spine [spine]
   rate = - (spineBiochemon * ERDensity_ER_SM * Jmax2 * (1.0 - (Ca_spine / Ca_ER_spine)) * pow((h_ER_SM * IP3_spine * Ca_spine / (IP3_spine + dI) / (Ca_spine + Kact)),3.0))
   with dI = 20 uM, Jmax2 = 21000 1.0E-57 m6.mol.item-4.s-1, Kact = 0.3 uM
   in ER_SM
324. KC3_IO1spM: K_Extracellular [Extracellular] <=> K_IO1sp [IO1sp]
   modifiers: mKC3_IO1spM [IO1spM], zKC3_IO1spM [IO1spM]
   rate = 0.0
   with carrierValence = 1 1, gKC3 = (gKC3maxIO1sp * mKC3_IO1spM * (zKC3_IO1spM ^ 2.0)) nS.um-2, gKC3maxIO1sp = 3.16969 1.0E-33 A2.m2.s3.item-3.kg-1
   in IO1spM
325. CaE_spine: Ca_Extracellular [Extracellular] <=> Ca_spine [spine]
   modifiers: mCaE_SM [SM], hCaE_SM [SM]
   rate = 0.0
   with carrierValence = 2 1, gCaE = (gCaEmax * mCaE_SM * hCaE_SM) nS.um-2
   in SM
326. KM_maindend: K_Extracellular [Extracellular] <=> K_main_dendrite [main dendrite]
   modifier: mKM_MM [MM]
   rate = 0.0
   with carrierValence = 1 1, gKM = (gKMmax * mKM_MM) nS.um-2
   in MM
327. KD_IO2smM: K_Extracellular [Extracellular] <=> K_IO2sm [IO2sm]
   modifiers: mKD_IO2smM [IO2smM], hKD_IO2smM [IO2smM]
   rate = 0.0
   with carrierValence = 1 1, gKD = (gKDmaxIO2sm * mKD_IO2smM * hKD_IO2smM) nS.um-2, gKDmaxIO2sm = 0.822491 1.0E-21 A2.s3.item-2.kg-1
   in IO2smM
328. I_from_Soma_to_mainden: ion_Extracellular [Extracellular] <=> ion_main_dendrite [main dendrite]
   rate = 0.0
   with carrierValence = 0 1
   in MM
329. Leak_smoothdistdenlong: ion_Extracellular [Extracellular] <=> ion_smooth_distal_dendrite_long [smooth distal dendrite long]
   rate = 0.0
   with carrierValence = 0 1
   in smDlongM
330. CaT_IO6spM: Ca_Extracellular [Extracellular] <=> Ca_IO6sp [IO6sp]
   modifiers: mCaT_IO6spM [IO6spM], hCaT_IO6spM [IO6spM]
   rate = 0.0
   with carrierValence = 2 1, gCaT = (gCaTmaxIO6sp * mCaT_IO6spM * hCaT_IO6spM) 1
   in IO6spM
331. I_from_IO6spM_and_spine_to_adjacent_dendrite: ion_Extracellular [Extracellular] <=> ion_adjacent_dendrite [adjacent dendrite]
   rate = 0.0
   with carrierValence = 0 1
   in AM
332. drive_pump_IO2smM: Ca_shell_Extracellular [Extracellular] <=> Ca_shell_IO2sm [IO2sm]
   rate = (IO2sm * pumpon * drive_pump / IO2smM)
   with drive_pump = - (Ca_shell_IO2sm * kt / (Ca_shell_IO2sm + kd)) uM.s-1, pumpon = 1 1
   in IO2smM
333. KA_IO5spM: K_Extracellular [Extracellular] <=> K_IO5sp [IO5sp]
   modifiers: mKA_IO5spM [IO5spM], hKA_IO5spM [IO5spM]
   rate = 0.0
   with carrierValence = 1 1, gKA = (gKAmaxIO5sp * (mKA_IO5spM ^ 4.0) * hKA_IO5spM) nS.um-2, gKAmaxIO5sp = 0.980732 1.0E-57 A2.m6.s3.item-5.kg-1
   in IO5spM
334. K23_IO6spM: K_Extracellular [Extracellular] <=> K_IO6sp [IO6sp]
   modifiers: mK23_IO6spM [IO6spM], zK23_IO6spM [IO6spM]
   rate = 0.0
   with carrierValence = 1 1, gK23 = (gK23maxIO6sp * mK23_IO6spM * (zK23_IO6spM ^ 2.0)) nS.um-2, gK23maxIO6sp = 0.00502865 1.0E-33 A2.m2.s3.item-3.kg-1
   in IO6spM
335. NaP_soma: Na_Extracellular [Extracellular] <=> Na_soma [soma]
   modifier: mNaP_PM [PM]
   rate = 0.0
   with carrierValence = 1 1, gNaP = (gNaPmax * (mNaP_PM ^ 3.0)) nS.um-2, VNaP = 45 mV, gNaPmax = 0.01 1.0E-33 A2.m2.s3.item-3.kg-1
   in PM
336. KD_IO2spM: K_Extracellular [Extracellular] <=> K_IO2sp [IO2sp]
   modifiers: mKD_IO2spM [IO2spM], hKD_IO2spM [IO2spM]
   rate = 0.0
   with carrierValence = 1 1, gKD = (gKDmaxIO2sp * mKD_IO2spM * hKD_IO2spM) nS.um-2, gKDmaxIO2sp = 3.9057 1.0E-21 A2.s3.item-2.kg-1
   in IO2spM
337. KD_smoothdistdenshort: K_Extracellular [Extracellular] <=> K_smooth_distal_dendrite_short [smooth distal dendrite short]
   modifiers: mKD_smDshortM [smDshortM], hKD_smDshortM [smDshortM]
   rate = 0.0
   with carrierValence = 1 1, gKD = (gKDmax * mKD_smDshortM * hKD_smDshortM) nS.um-2
   in smDshortM
338. drive_pump_IO6spM: Ca_shell_Extracellular [Extracellular] <=> Ca_shell_IO6sp [IO6sp]
   rate = (IO6sp * pumpon * drive_pump / IO6spM)
   with drive_pump = - (Ca_shell_IO6sp * kt / (Ca_shell_IO6sp + kd)) uM.s-1, pumpon = 1 1
   in IO6spM
339. CaP2_IO1smM: Ca_Extracellular [Extracellular] <=> Ca_IO1sm [IO1sm]
   modifier: mCaP2_IO1smM [IO1smM]
   rate = 0.0
   with carrierValence = 2 1, gCaP2 = (gCaP2maxIO1sm * mCaP2_IO1smM) nS.um-2
   in IO1smM
340. CaE_IO2spM: Ca_Extracellular [Extracellular] <=> Ca_IO2sp [IO2sp]
   modifiers: mCaE_IO2spM [IO2spM], hCaE_IO2spM [IO2spM]
   rate = 0.0
   with carrierValence = 2 1, gCaE = (gCaEmaxIO2sp * mCaE_IO2spM * hCaE_IO2spM) nS.um-2
   in IO2spM
341. Khh_IO5spM: K_Extracellular [Extracellular] <=> K_IO5sp [IO5sp]
   modifier: mKhh_IO5spM [IO5spM]
   rate = 0.0
   with carrierValence = 1 1, gKhh = (gKhhmaxIO5sp * (mKhh_IO5spM ^ 4.0)) nS.um-2, gKhhmaxIO5sp = 0.00735549 1.0E-45 A2.m4.s3.item-4.kg-1
   in IO5spM
342. Khh_IO4smM: K_Extracellular [Extracellular] <=> K_IO4sm [IO4sm]
   modifier: mKhh_IO4smM [IO4smM]
   rate = 0.0
   with carrierValence = 1 1, gKhh = (gKhhmaxIO4sm * (mKhh_IO4smM ^ 4.0)) nS.um-2, gKhhmaxIO4sm = 0.00506424 1.0E-45 A2.m4.s3.item-4.kg-1
   in IO4smM
343. KM_IO1spM: K_Extracellular [Extracellular] <=> K_IO1sp [IO1sp]
   modifier: mKM_IO1spM [IO1spM]
   rate = 0.0
   with carrierValence = 1 1, gKM = (gKMmaxIO1sp * mKM_IO1spM) nS.um-2, gKMmaxIO1sp = 0.000528282 1.0E-9 A2.s3.item-1.kg-1.m-2
   in IO1spM
344. KA_IO3smM: K_Extracellular [Extracellular] <=> K_IO3sm [IO3sm]
   modifiers: mKA_IO3smM [IO3smM], hKA_IO3smM [IO3smM]
   rate = 0.0
   with carrierValence = 1 1, gKA = (gKAmaxIO3sm * (mKA_IO3smM ^ 4.0) * hKA_IO3smM) nS.um-2, gKAmaxIO3sm = 0.515767 1.0E-57 A2.m6.s3.item-5.kg-1
   in IO3smM
345. drive_pump_IO3smM: Ca_shell_Extracellular [Extracellular] <=> Ca_shell_IO3sm [IO3sm]
   rate = (IO3sm * pumpon * drive_pump / IO3smM)
   with drive_pump = - (Ca_shell_IO3sm * kt / (Ca_shell_IO3sm + kd)) uM.s-1, pumpon = 1 1
   in IO3smM
346. CaE_spinydistden: Ca_Extracellular [Extracellular] <=> Ca_spiny_distal_dendrite [spiny distal dendrite]
   modifiers: mCaE_spDM [spDM], hCaE_spDM [spDM]
   rate = 0.0
   with carrierValence = 2 1, gCaE = (gCaEmax * mCaE_spDM * hCaE_spDM) nS.um-2
   in spDM
347. I_from_IO2sm_to_IO2sp: ion_Extracellular [Extracellular] <=> ion_IO2sp [IO2sp]
   rate = 0.0
   with carrierValence = 0 1
   in IO2spM
348. drive_pump_PM: Ca_shell_Extracellular [Extracellular] <=> Ca_shell_soma [soma]
   rate = (soma * pumpon * drive_pump / PM)
   with drive_pump = - (Ca_shell_soma * kt / (Ca_shell_soma + kd)) uM.s-1, pumpon = 1 1
   in PM
349. Khh_spine: K_Extracellular [Extracellular] <=> K_spine [spine]
   modifier: mKhh_SM [SM]
   rate = 0.0
   with carrierValence = 1 1, gKhh = (gKhhmax * (mKhh_SM ^ 4.0)) nS.um-2
   in SM
350. Khh_IO1smM: K_Extracellular [Extracellular] <=> K_IO1sm [IO1sm]
   modifier: mKhh_IO1smM [IO1smM]
   rate = 0.0
   with carrierValence = 1 1, gKhh = (gKhhmaxIO1sm * (mKhh_IO1smM ^ 4.0)) nS.um-2, gKhhmaxIO1sm = 0.00631484 1.0E-45 A2.m4.s3.item-4.kg-1
   in IO1smM
351. drive_channel_PM: Ca_shell_Extracellular [Extracellular] <=> Ca_shell_soma [soma]
   modifier: mCaP2_PM [PM]
   rate = ((drive_channel > 0.0) * soma * drive_channel / PM)
   with drive_channel = (Ica_PM / (2.0 * _F_nmol_ * depth)) 1000 mol.m-3.s-1, Ica_PM = (gCaP2 * (VCaP2 - Voltage_PM)), gCaP2 = (gCaP2maxsoma * mCaP2_PM) nS.um-2
   in PM
352. drive_pump_IO1smM: Ca_shell_Extracellular [Extracellular] <=> Ca_shell_IO1sm [IO1sm]
   rate = (IO1sm * pumpon * drive_pump / IO1smM)
   with drive_pump = - (Ca_shell_IO1sm * kt / (Ca_shell_IO1sm + kd)) uM.s-1, pumpon = 1 1
   in IO1smM
353. CaP2_maindend: Ca_Extracellular [Extracellular] <=> Ca_main_dendrite [main dendrite]
   modifier: mCaP2_MM [MM]
   rate = 0.0
   with carrierValence = 2 1, gCaP2 = (gCaP2max * mCaP2_MM) nS.um-2
   in MM
354. I_from_IO3sp_to_IO3sm: ion_Extracellular [Extracellular] <=> ion_IO3sm [IO3sm]
   rate = 0.0
   with carrierValence = 0 1
   in IO3smM
355. drive_pump_IO4smM: Ca_shell_Extracellular [Extracellular] <=> Ca_shell_IO4sm [IO4sm]
   rate = (IO4sm * pumpon * drive_pump / IO4smM)
   with drive_pump = - (Ca_shell_IO4sm * kt / (Ca_shell_IO4sm + kd)) uM.s-1, pumpon = 1 1
   in IO4smM
356. KM_smoothdistdenshort: K_Extracellular [Extracellular] <=> K_smooth_distal_dendrite_short [smooth distal dendrite short]
   modifier: mKM_smDshortM [smDshortM]
   rate = 0.0
   with carrierValence = 1 1, gKM = (gKMmax * mKM_smDshortM) nS.um-2
   in smDshortM
357. drive_channel_IO1smM: Ca_shell_Extracellular [Extracellular] <=> Ca_shell_IO1sm [IO1sm]
   modifiers: mCaT_IO1smM [IO1smM], hCaT_IO1smM [IO1smM], mCaP2_IO1smM [IO1smM], mCaE_IO1smM [IO1smM], hCaE_IO1smM [IO1smM]
   rate = ((drive_channel > 0.0) * IO1sm * drive_channel / IO1smM)
   with drive_channel = (icaadjust * Ica_IO1smM / (2.0 * _F_nmol_ * depth)) uM.s-1, icaadjust = 0.950143, Ica_IO1smM = ((gCaP2 * (VCaP2 - Voltage_IO1smM)) + (gCaT * (VCaT - Voltage_IO1smM)) + (gCaE * (VCaE - Voltage_IO1smM))) pA.um-2, gCaT = (gCaTmaxIO1sm * mCaT_IO1smM * hCaT_IO1smM) nS.um-2, gCaP2 = (gCaP2maxIO1sm * mCaP2_IO1smM) nS.um-2, gCaE = (gCaEmaxIO1sm * mCaE_IO1smM * hCaE_IO1smM) nS.um-2
   in IO1smM
358. I_from_SmoothDistDendShort_to_smooth_distal_dendrite_long: ion_Extracellular [Extracellular] <=> ion_smooth_distal_dendrite_long [smooth distal dendrite long]
   rate = 0.0
   with carrierValence = 0 1
   in smDlongM
359. I_from_SpD_and_IO4sm_to_smooth_distal_dendrite_long: ion_Extracellular [Extracellular] <=> ion_smooth_distal_dendrite_long [smooth distal dendrite long]
   rate = 0.0
   with carrierValence = 0 1
   in smDlongM
360. I_from_AdjDend_to_IO6sp: ion_Extracellular [Extracellular] <=> ion_IO6sp [IO6sp]
   rate = 0.0
   with carrierValence = 0 1
   in IO6spM
361. KA_smoothdistdenshort: K_Extracellular [Extracellular] <=> K_smooth_distal_dendrite_short [smooth distal dendrite short]
   modifiers: mKA_smDshortM [smDshortM], hKA_smDshortM [smDshortM]
   rate = 0.0
   with carrierValence = 1 1, gKA = (gKAmax * (mKA_smDshortM ^ 4.0) * hKA_smDshortM) nS.um-2
   in smDshortM
362. KC3_smoothdistdenshort: K_Extracellular [Extracellular] <=> K_smooth_distal_dendrite_short [smooth distal dendrite short]
   modifiers: mKC3_smDshortM [smDshortM], zKC3_smDshortM [smDshortM]
   rate = 0.0
   with carrierValence = 1 1, gKC3 = (gKC3max * mKC3_smDshortM * (zKC3_smDshortM ^ 2.0)) nS.um-2
   in smDshortM
363. CaE_IO1smM: Ca_Extracellular [Extracellular] <=> Ca_IO1sm [IO1sm]
   modifiers: mCaE_IO1smM [IO1smM], hCaE_IO1smM [IO1smM]
   rate = 0.0
   with carrierValence = 2 1, gCaE = (gCaEmaxIO1sm * mCaE_IO1smM * hCaE_IO1smM) nS.um-2
   in IO1smM
364. Leak_IO4smM: ion_Extracellular [Extracellular] <=> ion_IO4sm [IO4sm]
   rate = 0.0
   with carrierValence = 0 1, gLIO4sm = 0.00177249 nS.um-2
   in IO4smM
365. drive_channel_smDshortM: Ca_shell_Extracellular [Extracellular] <=> Ca_shell_smooth_distal_dendrite_short [smooth distal dendrite short]
   modifiers: mCaT_smDshortM [smDshortM], hCaT_smDshortM [smDshortM], mCaP2_smDshortM [smDshortM], mCaE_smDshortM [smDshortM], hCaE_smDshortM [smDshortM]
   rate = ((drive_channel > 0.0) * smooth_distal_dendrite_short * drive_channel / smDshortM)
   with drive_channel = (Ica_smDshortM / (2.0 * _F_nmol_ * depth)) 1000 mol.m-3.s-1, Ica_smDshortM = ((gCaP2 * (VCaP2 - Voltage_smDshortM)) + (gCaT * (VCaT - Voltage_smDshortM)) + (gCaE * (VCaE - Voltage_smDshortM))), gCaT = (gCaTmax * mCaT_smDshortM * hCaT_smDshortM) nS.um-2, gCaP2 = (gCaP2max * mCaP2_smDshortM) nS.um-2, gCaE = (gCaEmax * mCaE_smDshortM * hCaE_smDshortM) nS.um-2
   in smDshortM
366. K23_IO4spM: K_Extracellular [Extracellular] <=> K_IO4sp [IO4sp]
   modifiers: mK23_IO4spM [IO4spM], zK23_IO4spM [IO4spM]
   rate = 0.0
   with carrierValence = 1 1, gK23 = (gK23maxIO4sp * mK23_IO4spM * (zK23_IO4spM ^ 2.0)) nS.um-2, gK23maxIO4sp = 0.0110057 1.0E-33 A2.m2.s3.item-3.kg-1
   in IO4spM
367. CF-induced Ca influx_adjacent dendrite: Ca_Extracellular [Extracellular] <=> Ca_adjacent_dendrite [adjacent dendrite]
   rate = (biochemOn * JchD * (t > t1) * (t < t2) * (Ca_Extracellular - Ca_adjacent_dendrite))
   in AM
368. K23_IO4smM: K_Extracellular [Extracellular] <=> K_IO4sm [IO4sm]
   modifiers: mK23_IO4smM [IO4smM], zK23_IO4smM [IO4smM]
   rate = 0.0
   with carrierValence = 1 1, gK23 = (gK23maxIO4sm * mK23_IO4smM * (zK23_IO4smM ^ 2.0)) nS.um-2, gK23maxIO4sm = 0.00329176 1.0E-33 A2.m2.s3.item-3.kg-1
   in IO4smM
369. Khh_spinydistden: K_Extracellular [Extracellular] <=> K_spiny_distal_dendrite [spiny distal dendrite]
   modifier: mKhh_spDM [spDM]
   rate = 0.0
   with carrierValence = 1 1, gKhh = (gKhhmax * (mKhh_spDM ^ 4.0)) nS.um-2
   in spDM
370. CaP2_smoothdistdenlong: Ca_Extracellular [Extracellular] <=> Ca_smooth_distal_dendrite_long [smooth distal dendrite long]
   modifier: mCaP2_smDlongM [smDlongM]
   rate = 0.0
   with carrierValence = 2 1, gCaP2 = (gCaP2max * mCaP2_smDlongM) nS.um-2
   in smDlongM
371. drive_channel_IO1spM: Ca_shell_Extracellular [Extracellular] <=> Ca_shell_IO1sp [IO1sp]
   modifiers: mCaT_IO1spM [IO1spM], hCaT_IO1spM [IO1spM], mCaP2_IO1spM [IO1spM], mCaE_IO1spM [IO1spM], hCaE_IO1spM [IO1spM]
   rate = ((drive_channel > 0.0) * IO1sp * drive_channel / IO1spM)
   with drive_channel = (icaadjust * Ica_IO1spM / (2.0 * _F_nmol_ * depth)) 1000 mol.m-3.s-1, Ica_IO1spM = ((gCaP2 * (VCaP2 - Voltage_IO1spM)) + (gCaT * (VCaT - Voltage_IO1spM)) + (gCaE * (VCaE - Voltage_IO1spM))), icaadjust = 0.189293, gCaT = (gCaTmaxIO1sp * mCaT_IO1spM * hCaT_IO1spM) nS.um-2, gCaP2 = (gCaP2maxIO1sp * mCaP2_IO1spM) nS.um-2, gCaE = (gCaEmaxIO1sp * mCaE_IO1spM * hCaE_IO1spM) nS.um-2
   in IO1spM
372. Leak_spine: ion_Extracellular [Extracellular] <=> ion_spine [spine]
   rate = 0.0
   with carrierValence = 0 1
   in SM
373. KM_IO4spM: K_Extracellular [Extracellular] <=> K_IO4sp [IO4sp]
   modifier: mKM_IO4spM [IO4spM]
   rate = 0.0
   with carrierValence = 1 1, gKM = (gKMmaxIO4sp * mKM_IO4spM) nS.um-2, gKMmaxIO4sp = 0.000282198 1.0E-9 A2.s3.item-1.kg-1.m-2
   in IO4spM
374. KM_IO1smM: K_Extracellular [Extracellular] <=> K_IO1sm [IO1sm]
   modifier: mKM_IO1smM [IO1smM]
   rate = 0.0
   with carrierValence = 1 1, gKM = (gKMmaxIO1sm * mKM_IO1smM) nS.um-2, VKM = -85 mV, gKMmaxIO1sm = 0.000105247 1.0E-9 A2.s3.item-1.kg-1.m-2
   in IO1smM
375. KD_smoothdistdenlong: K_Extracellular [Extracellular] <=> K_smooth_distal_dendrite_long [smooth distal dendrite long]
   modifiers: mKD_smDlongM [smDlongM], hKD_smDlongM [smDlongM]
   rate = 0.0
   with carrierValence = 1 1, gKD = (gKDmax * mKD_smDlongM * hKD_smDlongM) nS.um-2
   in smDlongM
376. drive_pump_IO2spM: Ca_shell_Extracellular [Extracellular] <=> Ca_shell_IO2sp [IO2sp]
   rate = (IO2sp * pumpon * drive_pump / IO2spM)
   with drive_pump = - (Ca_shell_IO2sp * kt / (Ca_shell_IO2sp + kd)) uM.s-1, pumpon = 1 1
   in IO2spM
377. Leak_maindend: ion_Extracellular [Extracellular] <=> ion_main_dendrite [main dendrite]
   rate = 0.0
   with carrierValence = 0 1
   in MM
378. Leak_IO6spM: ion_Extracellular [Extracellular] <=> ion_IO6sp [IO6sp]
   rate = 0.0
   with carrierValence = 0 1, gLIO6sp = 0.00270774 nS.um-2
   in IO6spM
379. KA_smoothdistdenlong: K_Extracellular [Extracellular] <=> K_smooth_distal_dendrite_long [smooth distal dendrite long]
   modifiers: mKA_smDlongM [smDlongM], hKA_smDlongM [smDlongM]
   rate = 0.0
   with carrierValence = 1 1, gKA = (gKAmax * (mKA_smDlongM ^ 4.0) * hKA_smDlongM) nS.um-2
   in smDlongM
380. KD_spine: K_Extracellular [Extracellular] <=> K_spine [spine]
   modifiers: mKD_SM [SM], hKD_SM [SM]
   rate = 0.0
   with carrierValence = 1 1, gKD = (gKDmax * mKD_SM * hKD_SM) nS.um-2
   in SM
381. Leak_IO1smM: ion_Extracellular [Extracellular] <=> ion_IO1sm [IO1sm]
   rate = 0.0
   with carrierValence = 0 1, gLIO1sm = 0.00221019 nS.um-2
   in IO1smM
382. Khh_smoothdistdenlong: K_Extracellular [Extracellular] <=> K_smooth_distal_dendrite_long [smooth distal dendrite long]
   modifier: mKhh_smDlongM [smDlongM]
   rate = 0.0
   with carrierValence = 1 1, gKhh = (gKhhmax * (mKhh_smDlongM ^ 4.0)) nS.um-2
   in smDlongM
383. CaP2_IO3spM: Ca_Extracellular [Extracellular] <=> Ca_IO3sp [IO3sp]
   modifier: mCaP2_IO3spM [IO3spM]
   rate = 0.0
   with carrierValence = 2 1, gCaP2 = (gCaP2maxIO3sp * mCaP2_IO3spM) nS.um-2
   in IO3spM
384. K23_IO5spM: K_Extracellular [Extracellular] <=> K_IO5sp [IO5sp]
   modifiers: mK23_IO5spM [IO5spM], zK23_IO5spM [IO5spM]
   rate = 0.0
   with carrierValence = 1 1, gK23 = (gK23maxIO5sp * mK23_IO5spM * (zK23_IO5spM ^ 2.0)) nS.um-2, gK23maxIO5sp = 0.00478107 1.0E-33 A2.m2.s3.item-3.kg-1
   in IO5spM
385. CaP2_IO3smM: Ca_Extracellular [Extracellular] <=> Ca_IO3sm [IO3sm]
   modifier: mCaP2_IO3smM [IO3smM]
   rate = 0.0
   with carrierValence = 2 1, gCaP2 = (gCaP2maxIO3sm * mCaP2_IO3smM) nS.um-2
   in IO3smM
386. KM_IO4smM: K_Extracellular [Extracellular] <=> K_IO4sm [IO4sm]
   modifier: mKM_IO4smM [IO4smM]
   rate = 0.0
   with carrierValence = 1 1, gKM = (gKMmaxIO4sm * mKM_IO4smM) nS.um-2, gKMmaxIO4sm = 8.44041e-05 1.0E-9 A2.s3.item-1.kg-1.m-2
   in IO4smM
387. NaF_soma: Na_Extracellular [Extracellular] <=> Na_soma [soma]
   modifiers: mNaF_PM [PM], hNaF_PM [PM]
   rate = 0.0
   with carrierValence = 1 1, VNaF = 45 mV, gNaF = (gNaFmax * (mNaF_PM ^ 3.0) * hNaF_PM) nS.um-2, gNaFmax = 100 1.0E-45 A2.m4.s3.item-4.kg-1
   in PM

This is Brown et al 2010 Purkinje MultiCompartmental Combined Biochem and Electrophysiol (Virtual Cell model).



cloned from '...................SherryAnn_Journal' owned by user anu
cloned from 'SherryAnn_Journal' owned by user Brown
This is the PPR Model, a simplified model of the cerebellar Purkinje neuron that combines electrophysiology with detailed biochemistry. This model accompanies the 2010 manuscript entitled "Virtual NEURON: a Strategy For Merged Biochemical and Electrophysiological Modeling" by Sherry-Ann Brown, Ion Moraru, James Schaff, and Leslie M. Loew.

The PPR model developed in NEURON can be accessed in ModelDb (http://senselab.med.yale.edu/ModelDb/) by searching for the authors. 

Compartment mapping to manuscript description in Figure 1b:

i - soma
ii - maindendite
iii - smoothdistaldendriteshort
iv - smoothdistaldendritelong
v - spinydistaldendrite
vi - adjacentdendrite
vii - spine
viii - IO1smoooth
ix - IO1spiny
x - IO2smooth
xi - IO2spiny
xii - IO3smooth
xiii - IO3spiny
xiv - IO4smooth
xv - IO4spiny
xvi - IO5spiny
xvii - IO6spiny (part 6 of 8)